Curated chemical-gene interactions, Comparative Toxicogenomics Database
Organism: Salmo salar

Effects on cell and tissue processes:
- [[Chlorpyrifos co-treated with Arachidonic Acid] results in increased monoacylglycerol biosynthetic process] which results in increased abundance of the compound, in Hepatocytes (PMID 31536758)
- [[Chlorpyrifos co-treated with Eicosapentaenoic Acid co-treated with Arachidonic Acid] results in increased monoacylglycerol biosynthetic process] which results in increased abundance of the compound, in Hepatocytes (PMID 31536758)
- [[Chlorpyrifos co-treated with Eicosapentaenoic Acid] results in increased monoacylglycerol biosynthetic process] which results in increased abundance of the compound, in Hepatocytes (PMID 31536758)
- [Chlorpyrifos results in increased monoacylglycerol biosynthetic process] which results in increased abundance of the compound, in Hepatocytes (PMID 31536758)
- [Eicosapentaenoic Acid results in increased monoacylglycerol biosynthetic process] which results in increased abundance of the compound, in Hepatocytes (PMID 31536758)

Compound: 2-palmitoylglycerol (MeSH C114956)
